Reduced, Swimming performance leads to Decrease, Population growth rate
Key event relationship 2081, AOP-Wiki
Upstream event: Reduced, Swimming performance
Downstream event: Decrease, Population growth rate

Taxa (evidence): teleost fish (high)
Life stages: All life stages (high)
Sex: Mixed

Part of:
- Glucocorticoid Receptor Agonism Leading to Impaired Fin Regeneration (AOP 334)

Description:
- Adequate swimming performance in fish is essential for behaviour such as foraging, predator avoidance and reproduction.
- A decline in swim performance would cause a decrease in the essential behaviour listed above, causing a decline in population.

Biological plausibility:
- Fish with reduced swim performance may lack the necessary mobility to avoid predators, resulting in mortality and an eventual significant decrease to population. Reduced swim performance may also impact the fish’s ability to obtain food or prey (Voesenek et al., 2018).
- Migratory fish species with reduced swim performance would face difficulties in completing their migration path, which could result in a lack of spawning (Voesenek et al., 2018).

Known modulating factors:
Not yet evaluated.

Quantitative understanding:
Not yet evaluated.

Response-response relationship:
Not yet evaluated.

Time scale:
Not yet evaluated.

Feedback loops:
Not yet evaluated.

Taxonomic applicability:
Swim performance is pertinant to all fish species ability to forage, avoid predation, and reproduce.

References:
Fu C, Cao ZD, Fu SJ. 2013. The effects of caudal fin loss and regeneration on the swimming performance of three cyprinid fish species with different swimming capactities. The Journal of Experimental Biology 216:3164-3174. doi:10.1242/jeb.084244
Voesenek CJ, Muijres FT, van Leeuwen JL. 2018. Biomechanics of Swimming in Developing Larval Fish. Journal of Experimental Biology 221:jeb149583. doi: 10.1242/jeb.149583.